YBL005W-B (SGD:S000002147)
Organism: Saccharomyces cerevisiae S288C
Type: Gene Ontology causal activity model

Annotated activities:
- YBL005W-B has DNA-directed DNA polymerase activity [sequence similarity: PMID 9582191]
- YBL005W-B has RNA binding [sequence similarity: PMID 9582191]
- YBL005W-B has RNA nuclease activity [sequence similarity: PMID 9582191]
- YBL005W-B has RNA-directed DNA polymerase activity [sequence similarity: PMID 9582191]
- YBL005W-B acts in retrotransposition [sequence similarity: PMID 9582191]
- YBL005W-B has peptidase activity [sequence similarity: PMID 9582191]
- YBL005W-B has zinc ion binding [automatically integrated combinatorial: PMID 30358795]
Other statements:
- YBL005W-B (located in nucleus) [direct assay: PMID 9448009]
- YBL005W-B (located in retrotransposon nucleocapsid) [sequence similarity: PMID 9582191]